Organism: Pseudomonas aeruginosa PAO1
General function: Involved in oxidation-reduction process
Specific function: D-mannitol 1-phosphate + NAD(+) = D-fructose 6-phosphate + NADH

## Pathways
Fructose and mannose metabolism (pae00051)

## Gene Ontology
Function: binding; catalytic activity; coenzyme binding; cofactor binding; oxidoreductase activity
Process: metabolic process; oxidation reduction

Protein: Mannitol-1-phosphate 5-dehydrogenase (mtlD, PA2342)